Cross Talk between Two Antioxidant Systems, Thioredoxin and DJ-1: Consequences for Cancer
Cross Talk between Two Antioxidant Systems, Thioredoxin and DJ-1: Consequences for Cancer. Prahlad V. Raninga, et al. Oncoscience. 2014;1(1):95-110. PMC4295760, F4

Under oxidative stress, DJ-1 inhibits the interaction between Nrf2 and its inhibitor Keap1 resulting in activation of Nrf2. Activated Nrf2 translocates to the nucleus and binds the ARE element in the Trx1 promoter and induces Trx1 expression. Figure adapted and used with permission from the authors [].

Text mining of the figure suggests these Mus musculus genes: Keap1, Maf, 106821731
